Relations of Homo sapiens D2HGDH in HumanCyc, through Pathway Commons
Pathway Commons derived these pairs by rule from the database's reactions. Any PMIDs belong to those reactions, and may not test the pair.

D2HGDH catalyses a step that follows the step catalysed by ADHFE1 [PMID 3182820, 7564244, 15070399, 16435184]; CH25H [PMID 9852097, 15070399]; COQ7 [PMID 10501970, 15070399]; DIO1 [PMID 15070399]; DIO2 [PMID 10403186, 11108274, 12586771, 15070399, 18339710, 18821722]; DIO3 [PMID 7593630, 12586771, 12746313, 15070399, 18339710, 18821722]; MOCOS [PMID 15070399]; MOCS1 [PMID 15070399]; PTGS1 [PMID 1907252, 15070399]; PTGS2 [PMID 7568157, 12391014, 15070399, 15753205, 16373578]; SCLY [PMID 15070399]; TYR [PMID 11171088, 15070399]; TYRP1 [PMID 15070399].
D2HGDH catalyses a step that precedes the step catalysed by AADAT [PMID 7564244, 12126930, 13069505, 15070399, 16435184, 18056995 and 2 more]; AASS [PMID 235294, 1169916, 6434529, 7564244, 10775527, 15070399 and 1 more]; ABAT [PMID 7564244, 7851425, 11238307, 15070399, 16435184]; ADHFE1 [PMID 3182820, 7564244, 15070399, 16435184]; ALKBH1 [PMID 15070399]; ALKBH3 [PMID 15070399]; ALKBH4 [PMID 15070399]; ALKBH5 [PMID 15070399]; ALKBH7 [PMID 15070399]; ASPH [PMID 15070399]; BBOX1 [PMID 9753662, 15070399]; BCAT1 [PMID 6933702, 15070399]; BCAT2 [PMID 6933702, 7564244, 9165094, 11170829, 11264579, 12269802 and 2 more]; CH25H [PMID 9852097, 15070399]; CISD1 [PMID 15070399, 36194135]; COQ7 [PMID 10501970, 15070399]; DIO1 [PMID 15070399]; DIO2 [PMID 10403186, 11108274, 12586771, 15070399, 18339710, 18821722]; DIO3 [PMID 7593630, 12586771, 12746313, 15070399, 18339710, 18821722]; FTO [PMID 15070399]; GOT1 [PMID 3346220, 7113743, 7460273, 15070399]; GOT1L1 [PMID 15070399]; GOT2 [PMID 754189, 7564244, 9537447, 15070399, 16435184, 17442055 and 3 more]; GPT [PMID 1931970, 15070399]; GPT2 [PMID 7564244, 11863375, 15070399, 16435184, 19360321].
D2HGDH catalyses a step that precedes the step catalysed by JMJD7 [PMID 15070399, 29915238]; KDM3A [PMID 15070399, 16603237, 27337104]; KDM5C [PMID 15070399, 27337104]; KDM6B [PMID 15070399, 27337104]; KDM8 [PMID 15070399]; KYAT1 [PMID 15070399, 15606768]; KYAT3 [PMID 15070399]; MOCOS [PMID 15070399]; MOCS1 [PMID 15070399]; PHYH [PMID 8954107, 9565335, 10767344, 15070399, 21683154]; PSAT1 [PMID 12633500, 15070399]; PTGS1 [PMID 1907252, 15070399]; PTGS2 [PMID 7568157, 12391014, 15070399, 15753205, 16373578]; RIOX1 [PMID 15070399, 23103944]; RIOX2 [PMID 15070399, 23103944]; SCLY [PMID 15070399]; TAT [PMID 6128088, 7999802, 15070399]; TET1 [PMID 15070399, 20639862, 21817016]; TMLHE [PMID 7564244, 11431483, 15070399, 15754339, 16435184]; TYR [PMID 11171088, 15070399]; TYRP1 [PMID 15070399]; TYW5 [PMID 15070399, 20972222].
D2HGDH controls consumption of (R)-2-hydroxyglutarate(2-) [PMID 15070399]; acceptor [PMID 15070399].
D2HGDH controls production of 2-oxoglutarate(2-) [PMID 7564244, 15070399, 16435184]; hydrogen donor [PMID 15070399].